MNXR160991: Phospholipase A2 (14:0/18:3(6Z,9Z,12Z)) (phosphatidylethanolamine)

Reaction: Phosphatidylethanolamine(14:0/18:3(6Z,9Z,12Z)) + H2O = 1-tetradecanoyl-sn-glycero-3-phosphoethanolamine + (6Z,9Z,12Z)-octadecatrienoate
Not balanced or not checked.

The same reaction in each source database:
- BiGG PLA2PE_MYRS_GLNA_c (Phospholipase A2 (14:0/18:3(6Z,9Z,12Z)) (phosphatidylethanolamine)): H+ + Gamma-linolenic acid + 1-Acyl-sn-glycero-3-phosphoethanolamine (n-C14:0) = H2O H2O + Phosphatidylethanolamine(14:0/18:3(6Z,9Z,12Z))
